Ortholog: thiol:disulfide interchange protein DsbC
KEGG ortholog K03981
Symbol: dsbC
EC: 5.3.4.1

[Functional classification]
KEGG Orthology (KO) > Brite Hierarchies > Protein families: genetic information processing > Chaperones and folding catalysts
KEGG Orthology (KO) > Brite Hierarchies > Protein families: signaling and cellular processes > Secretion system
Enzymes > 5. Isomerases > 5.3  Intramolecular oxidoreductases > 5.3.4  Transposing S-S bonds > 5.3.4.1  protein disulfide-isomerase
Chaperones and folding catalysts > Protein folding catalysts > Protein disulfide isomerase
Secretion system > Type IV secretion system > Conjugal transfer pilus assembly protein

[Genes in model organisms]
Escherichia coli K-12 MG1655: dsbC
Pseudomonas aeruginosa PAO1: dsbC

[Cross-references]
COG: COG1651
GO: 0003756
TC: 3.A.7.11.1

[References]
Denoncin K et al. The protein-disulfide isomerase DsbC cooperates with SurA and DsbA in the assembly of the essential beta-barrel protein LptD. J Biol Chem 285:29425-33 (2010) doi:10.1074/jbc.M110.119321
Depuydt M et al. A periplasmic reducing system protects single cysteine residues from oxidation. Science 326:1109-11 (2009) doi:10.1126/science.1179557
